# Lamin A, Lamin b1, Lamin b2 complex

Organism: Homo sapiens

## Subunits
Lamin-B1 (LMNB1, UniProt P20700). Lamins are components of the nuclear lamina, a fibrous layer on the nucleoplasmic side of the inner nuclear membrane, which is thought to provide a framework for the nuclear envelope and may also interact with chromatin.
Lamin-B2 (LMNB2, UniProt Q03252). Lamins are components of the nuclear lamina, a fibrous layer on the nucleoplasmic side of the inner nuclear membrane, which is thought to provide a framework for the nuclear envelope and may also interact with chromatin.
Prelamin-A/C (LMNA, UniProt P02545). Lamins are components of the nuclear lamina, a fibrous layer on the nucleoplasmic side of the inner nuclear membrane, which is thought to provide a framework for the nuclear envelope and may also interact with chromatin. Lamin A and C are present in equal amounts in the lamina of mammals. Plays an important role in nuclear assembly, chromatin organization, nuclear membrane and telomere dynamics. Required for normal development of peripheral nervous system and skeletal muscle and for muscle satellite cell proliferation. Required for osteoblastogenesis and bone formation. Also prevents fat infiltration of muscle and bone marrow, helping to maintain the volume and strength of skeletal muscle and bone.

## Regulation
Caspase-6 activates (+) Lamin A, Lamin b1, Lamin b2 complex